A mathematical model (Homo sapiens)

Compartments: tumor microenvironment (size 1) NCIT:C94498

Species
- T: initial 1; CL:0001064; NCIT:C120284. relative tumor size
- I: initial 0.001; CL:0000911. relative immune cell density

Reactions
1. tumor growth: (nothing) => T
   rate = tumor_microenvironment * tumor_growth_0(g, T)
   GO:0008283
2. tumor killing: T => (nothing)
   modifier: I (raises the rate)
   rate = tumor_microenvironment * kill(k, I)
   GO:0002419, GO:0008219
3. immune stimulation: (nothing) => I
   modifier: T (raises the rate)
   rate = tumor_microenvironment * immune_stim(l, T, I)
   GO:0070661
4. immune death: I => (nothing)
   rate = tumor_microenvironment * u * I
   GO:0008219

Functions
- tumor_growth_0(g, T) = g * T
- kill(k, I) = k * I
- immune_stim(l, T, I) = l * T * I

Parameters
g = 0.004 1/d; k = 4 1/d; l = 0.09 1/d; u = 0.1 1/d

This is Babbs2012 - immunotherapy (BioModels BIOMD0000000758).

Organism: Homo sapiens
Publication: PMID 22432059
Annotated as: NCIT:C15438, GO:0002418

The paper describes a simple model of tumor immunotherapy. Created by COPASI 4.25 (Build 207)
This model is described in the article: Predicting success or failure of immunotherapy for cancer: insights from a clinically applicable mathematical model Charles F Babbs Am J Cancer Res 2012;2(2):204-213 Abstract: The objective of this study was to create a clinically applicable mathematical model of immunotherapy for cancer and use it to explore differences between successful and unsuccessful treatment scenarios. The simplified predator-prey model includes four lumped parameters: tumor growth rate, g; immune cell killing efficiency, k; immune cell signaling factor, λ; and immune cell half-life decay, μ. The predator-prey equations as functions of time, t, for nor- malized tumor cell numbers, y, (the prey) and immunocyte numbers, x, (the predators) are: dy/dt = gy – kx and dx/dt = λxy – μx. A parameter estimation procedure that capitalizes on available clinical data and the timing of clinically observable phenomena gives mid-range benchmarks for parameters representing the unstable equilibrium case in which the tumor neither grows nor shrinks. Departure from this equilibrium results in oscillations in tumor cell num- bers and in many cases complete elimination of the tumor. Several paradoxical phenomena are predicted, including increasing tumor cell numbers prior to a population crash, apparent cure with late recurrence, one or more cycles of tumor growth prior to eventual tumor elimination, and improved tumor killing with initially weaker immune parame- ters or smaller initial populations of immune cells. The model and the parameter estimation techniques are easily adapted to various human cancers that evoke an immune response. They may help clinicians understand and predict certain strange and unexpected effects in the world of tumor immunity and lead to the design of clinical trials to test improved treatment protocols for patients.